Organism: Escherichia coli (strain K12)

Sub-pathway: D-ribose 5-phosphate from beta-D-ribopyranose
Step 1 of 2: D-ribose pyranase, gene rbsD (b3748), UniProt P04982, EC 5.4.99.62
  beta-D-ribopyranose = beta-D-ribofuranose [RHEA:25432] PMID:15060078
  beta-D-allofuranose = beta-D-allopyranose [RHEA:25609] PMID:15060078
  Location: Cytoplasm
  Function: Catalyzes the interconversion of beta-pyran and beta-furan forms of D-ribose. It also catalyzes the conversion between beta-allofuranose and beta-allopyranose.
Step 2 of 2: Ribokinase, gene rbsK (b3752), UniProt P0A9J6, EC 2.7.1.15
  D-ribose + ATP = D-ribose 5-phosphate + ADP + H(+) [RHEA:13697] PMID:11563694, PMID:16784868, PMID:3011794
  Cofactors: Mg(2+), Mn(2+)
  Regulation: Activated by a monovalent cation that binds near, but not in, the active site (PubMed:11786021). The most likely occupant of the site in vivo is potassium (PubMed:11786021, PubMed:16784868). Also activated by ammonium ion (PubMed:16784868). Ion binding induces a conformational change that may alter substrate affinity (Probable).
  Location: Cytoplasm
  Function: Catalyzes the phosphorylation of ribose at O-5 in a reaction requiring ATP and magnesium. The resulting D-ribose-5-phosphate can then be used either for sythesis of nucleotides, histidine, and tryptophan, or as a component of the pentose phosphate pathway.
  Evidence for the pathway: curator inference (PMID:3011794)

Pathway: D-ribose degradation (carbohydrate metabolism) in Escherichia coli (strain K12).
